3',5'-dimethoxyflavone
Cavia porcellus, Comparative Toxicogenomics Database, MeSH C503867

Interactions in context:
- 3',5'-dimethoxyflavone inhibits the reaction [Tetrachlorodibenzodioxin results in increased activity of AHR protein] (PMID 12644593)
